Organism: Escherichia coli K-12 MG1655
EC: 1.-.-.-
Location: Cell inner membrane; Multi-pass membrane protein
General function: Involved in NADH dehydrogenase (ubiquinone) activity
Specific function: Specific function unknown

Metabolites
Carbon dioxide; Formic acid; Hydrogen (gas); Hydrogen ion

Gene Ontology
Function: catalytic activity; NADH dehydrogenase (quinone) activity; NADH dehydrogenase (ubiquinone) activity; NADH dehydrogenase activity; oxidoreductase activity; oxidoreductase activity, acting on NADH or NADPH
Process: ATP synthesis coupled electron transport; cellular metabolic process; electron transport chain; generation of precursor metabolites and energy; metabolic process; oxidation reduction; respiratory electron transport chain

References
PMID 9278503, PMID 15919996, PMID 16738553, PMID 9205837

Protein: Hydrogenase-4 component D (hyfD, b2484, UniProt P77416)